Organism: Shewanella loihica (strain ATCC BAA-1088 / PV-4)

Member: Anhydro-N-acetylmuramic acid kinase, gene anmK (Shew_1020), UniProt A3QBP3, EC 2.7.1.170
  1,6-anhydro-N-acetyl-beta-muramate + ATP + H2O = N-acetyl-D-muramate 6-phosphate + ADP + H(+) [RHEA:24952]
  Evidence for the pathway: by sequence model

Pathway: peptidoglycan recycling (cell wall biogenesis) in Shewanella loihica (strain ATCC BAA-1088 / PV-4).
